Pathway: agmatine biosynthesis
Organism: Saccharolobus islandicus (strain M.14.25 / Kamchatka #1) (Sulfolobus islandicus)

Class: Amine and polyamine biosynthesis

Sub-pathway: agmatine from L-arginine
Step 1 of 1: Arginine decarboxylase proenzyme, gene M1425_1588, UniProt C3MWN7, EC 4.1.1.19
  L-arginine + H(+) = agmatine + CO2 [RHEA:17641]
  Cofactors: pyruvate
  Evidence for the pathway: by sequence model
